dipicolinate biosynthesis (MetaCyc pathway; reactions matched in BKMS-react)

- 4-hydroxy-tetrahydrodipicolinate synthase (EC 4.3.3.7) [Escherichia coli K-12 dapA; Arabidopsis thaliana DHDPS1, DHDPS2; Bacillus subtilis subsp. subtilis str. 168 dapA]: pyruvate + L-aspartate-4-semialdehyde = (2S,4S)-4-hydroxy-2,3,4,5-tetrahydrodipicolinate + H2O
   note: natural substrates
   ids: MetaCyc DIHYDRODIPICSYN-RXN; SABIO-RK 16203; BRENDA BR3399
- aspartate-semialdehyde dehydrogenase (EC 1.2.1.11) [Saccharomyces cerevisiae S288C HOM2; Escherichia coli K-12 asd; Bacillus subtilis subsp. subtilis str. 168 asd]: L-aspartate 4-semialdehyde + phosphate + NADP+ = L-4-aspartyl phosphate + NADPH + H+
   note: natural substrates
   ids: KEGG R02291; MetaCyc ASPARTATE-SEMIALDEHYDE-DEHYDROGENASE-RXN; SABIO-RK 2255; BRENDA BR36772
- aspartate kinase (EC 2.7.2.4) [Saccharomyces cerevisiae S288C HOM3; Escherichia coli K-12 thrA, metL, lysC; Arabidopsis thaliana AK1, AK2, AK3, AKHSDH1, AKHSDH2; Bacillus subtilis subsp. subtilis str. 168 dapG, lysC, yclM]: ATP + L-aspartate = ADP + 4-phospho-L-aspartate
   note: natural substrates
   ids: KEGG R00480; MetaCyc ASPARTATEKIN-RXN; SABIO-RK 912; BRENDA BR47827
-  (EC 1.17.1): dipicolinate + NADH + H+ + H2O = (2S,4S)-4-hydroxy-2,3,4,5-tetrahydrodipicolinate + NAD+
   note: natural substrates
   ids: MetaCyc RXN-5041
Gene names in square brackets are Swiss-Prot proteins with that EC number.